Pathway figure: Methionine Sulfoxide Reductases Contribute to Anaerobic Fermentative Metabolism in Bacillus cereus
Paper: Methionine Sulfoxide Reductases Contribute to Anaerobic Fermentative Metabolism in Bacillus cereus. Catherine Duport, et al. Antioxidants (Basel). 2021 May;10(5):819. PMC8161402, F5

Caption: Schematic view of the roles of MsrA and MsrAB on B. cereus physiology under anaerobic fermentative conditions. MsrA has a more important role in fermentative metabolism, compared to MsrAB (thick green vs. thin blue solid arrows). The role of MsrA could be as important as the role of MsrAB in maintaining Met(O) levels of virulence factors, such as flagella and enterotoxins (green and blue dotted arrows). PTS, phosphotransferase system; PP, pentose phosphate pathway. Succinate is formed via the reductive TCA cycle.
